Pathway figure: Alkaloid extract of Corydalis yanhusuo inhibits angiogenesis via targeting vascular endothelial growth factor receptor signaling
Paper: Alkaloid extract of Corydalis yanhusuo inhibits angiogenesis via targeting vascular endothelial growth factor receptor signaling. Li Wan, et al. BMC Complement Altern Med. 2019;19:359. PMC6905101, F5
Text mining of the figure suggests these Homo sapiens genes: SRC, JAK2, STAT3

Caption: Schematic diagram of effects of Alkaloid extract of YHS on Angiogenesis Alkaloid extract of YHS exerted anti-angiogenic effect on HUVECs by attenuating the activation of VEGF/VEGFR2 signaling pathway and its downstream mediators including AKT, ERK and STAT3. The blocked VEGF/VEGFR2 signaling by alkaloid extract of YHS lead to decreased proliferation, migration and tube formation of endothelial cells
